Transcription factor: OLIG1 (oligodendrocyte transcription factor 1)
Species: Homo sapiens
Database: CollecTRI
Content: signed transcription factor to target gene interactions collected from curated and text-mined resources

Activated targets (2):
- MBP (myelin basic protein): ExTRI, GEREDB; PMID 15703389, 18160645
- SERPINE1 (serpin family E member 1): GEREDB, TFactS; PMID 18923419

Repressed targets (1):
- GFAP (glial fibrillary acidic protein): GEREDB; PMID 15703389

Targets with no sign in the literature, counted as activated by default (5):
- FGF2 (fibroblast growth factor 2): ExTRI; PMID 15536179
- OLIG1 (oligodendrocyte transcription factor 1): ExTRI; PMID 18628665
- OLIG2 (oligodendrocyte transcription factor 2): ExTRI; PMID 23658182
- PLP1 (proteolipid protein 1): ExTRI, GEREDB; PMID 15703389
- SHH (sonic hedgehog signaling molecule): ExTRI; PMID 12121626
